Curated chemical-gene interactions, Comparative Toxicogenomics Database
Organism: Rattus norvegicus

The compound results in decreased expression of mRNA:
- Ache, Chrm1, Chrm2, Chrm3, Chrm4, Chrm5, Map2 (PMID 22872703)
- Araf, Csad, Eef2, Rbks, Rpl21, Srp9, Stx7 (PMID 18077114)

The compound results in increased expression of mRNA:
- Hspa1a, Ndufa5, Pcp2, Pgk1, Rpl13a, Rpsa, Serpina3m, Ttr, Zfp36 (PMID 18077114)

Interactions in context:
- [the compound co-treated with Polychlorinated Biphenyls co-treated with methylmercuric chloride co-treated with Dibenzofurans, Polychlorinated co-treated with Polychlorinated Dibenzodioxins] results in decreased expression of A2M mRNA (PMID 30744511)
- [the compound co-treated with Polychlorinated Biphenyls co-treated with methylmercuric chloride] results in decreased expression of A2M mRNA (PMID 30744511)
- [the compound co-treated with Polychlorinated Biphenyls co-treated with methylmercuric chloride co-treated with Dibenzofurans, Polychlorinated co-treated with Polychlorinated Dibenzodioxins] results in decreased expression of ABCA8A mRNA (PMID 30744511)
- [the compound co-treated with Polychlorinated Biphenyls co-treated with methylmercuric chloride] results in decreased expression of ABCG5 mRNA (PMID 30744511)
- [the compound co-treated with Polychlorinated Biphenyls co-treated with methylmercuric chloride] results in decreased expression of ACSM3 mRNA (PMID 30744511)
- [the compound co-treated with Polychlorinated Biphenyls co-treated with methylmercuric chloride co-treated with Dibenzofurans, Polychlorinated co-treated with Polychlorinated Dibenzodioxins] results in increased expression of AKAP5 mRNA (PMID 30744511)
- [the compound co-treated with Polychlorinated Biphenyls co-treated with methylmercuric chloride] results in decreased expression of AKR1C1 mRNA (PMID 30744511)
- [the compound co-treated with Polychlorinated Biphenyls co-treated with methylmercuric chloride co-treated with Dibenzofurans, Polychlorinated co-treated with Polychlorinated Dibenzodioxins] results in decreased expression of AKR1C12 mRNA (PMID 30744511)
- [the compound co-treated with Polychlorinated Biphenyls co-treated with methylmercuric chloride] results in decreased expression of AKR1C12 mRNA (PMID 30744511)
- [the compound co-treated with Polychlorinated Biphenyls co-treated with methylmercuric chloride] results in decreased expression of AKR1C2 mRNA (PMID 30744511)
- [the compound co-treated with Polychlorinated Biphenyls co-treated with methylmercuric chloride] results in increased expression of AKR1C3L1 mRNA (PMID 30744511)
- [the compound co-treated with Polychlorinated Biphenyls co-treated with methylmercuric chloride co-treated with Dibenzofurans, Polychlorinated co-treated with Polychlorinated Dibenzodioxins] results in increased expression of AKR7A3 mRNA (PMID 30744511)
- [the compound co-treated with Polychlorinated Biphenyls co-treated with methylmercuric chloride] results in increased expression of ALAS1 mRNA (PMID 30744511)
- [the compound co-treated with Polychlorinated Biphenyls co-treated with methylmercuric chloride co-treated with Dibenzofurans, Polychlorinated co-treated with Polychlorinated Dibenzodioxins] results in increased expression of ALDH1A1 mRNA (PMID 30744511)
- [the compound co-treated with Polychlorinated Biphenyls co-treated with methylmercuric chloride] results in increased expression of ALDH1A1 mRNA (PMID 30744511)
- [the compound co-treated with Polychlorinated Biphenyls co-treated with methylmercuric chloride co-treated with Dibenzofurans, Polychlorinated co-treated with Polychlorinated Dibenzodioxins] results in increased expression of ALDH1A7 mRNA (PMID 30744511)
- [the compound co-treated with Polychlorinated Biphenyls co-treated with methylmercuric chloride] results in increased expression of ALDH1A7 mRNA (PMID 30744511)
- [the compound co-treated with Polychlorinated Biphenyls co-treated with methylmercuric chloride] results in decreased expression of ALDH1B1 mRNA (PMID 30744511)
- [the compound co-treated with Polychlorinated Biphenyls co-treated with methylmercuric chloride co-treated with Dibenzofurans, Polychlorinated co-treated with Polychlorinated Dibenzodioxins] results in increased expression of AOX1 mRNA (PMID 30744511)
- [the compound co-treated with Polychlorinated Biphenyls co-treated with methylmercuric chloride] results in increased expression of APOA2 mRNA (PMID 30744511)
- [the compound co-treated with Polychlorinated Biphenyls co-treated with methylmercuric chloride co-treated with Dibenzofurans, Polychlorinated co-treated with Polychlorinated Dibenzodioxins] results in increased expression of ARHGEF19 mRNA (PMID 30744511)
- [the compound co-treated with Polychlorinated Biphenyls co-treated with methylmercuric chloride] results in decreased expression of ATP13A3 mRNA (PMID 30744511)
- [the compound co-treated with Polychlorinated Biphenyls co-treated with methylmercuric chloride] results in decreased expression of BHLHA15 mRNA (PMID 30744511)
- [the compound co-treated with Polychlorinated Biphenyls co-treated with methylmercuric chloride] results in increased expression of C6 mRNA (PMID 30744511)
- [the compound co-treated with Polychlorinated Biphenyls co-treated with methylmercuric chloride] results in increased expression of CASP12 mRNA (PMID 30744511)
- [the compound co-treated with Polychlorinated Biphenyls co-treated with methylmercuric chloride] results in increased expression of CAV1 mRNA (PMID 30744511)
- [the compound co-treated with Polychlorinated Biphenyls co-treated with methylmercuric chloride co-treated with Dibenzofurans, Polychlorinated co-treated with Polychlorinated Dibenzodioxins] results in increased expression of CCL5 mRNA (PMID 30744511)
- [the compound co-treated with Polychlorinated Biphenyls co-treated with methylmercuric chloride co-treated with Dibenzofurans, Polychlorinated co-treated with Polychlorinated Dibenzodioxins] results in increased expression of CEACAM10 mRNA (PMID 30744511)
- [the compound co-treated with Polychlorinated Biphenyls co-treated with methylmercuric chloride] results in increased expression of CEACAM10 mRNA (PMID 30744511)
- [the compound co-treated with Polychlorinated Biphenyls co-treated with methylmercuric chloride] results in increased expression of CES1C mRNA (PMID 30744511)
- [the compound co-treated with Polychlorinated Biphenyls co-treated with methylmercuric chloride co-treated with Dibenzofurans, Polychlorinated co-treated with Polychlorinated Dibenzodioxins] results in increased expression of CES1F mRNA (PMID 30744511)
- [the compound co-treated with Polychlorinated Biphenyls co-treated with methylmercuric chloride co-treated with Dibenzofurans, Polychlorinated co-treated with Polychlorinated Dibenzodioxins] results in decreased expression of CES2A mRNA (PMID 30744511)
- [the compound co-treated with Polychlorinated Biphenyls co-treated with methylmercuric chloride] results in increased expression of CES2A mRNA (PMID 30744511)
- [the compound co-treated with Polychlorinated Biphenyls co-treated with methylmercuric chloride] results in increased expression of CES2J mRNA (PMID 30744511)
- [the compound co-treated with Polychlorinated Biphenyls co-treated with methylmercuric chloride] results in increased expression of CESL1 mRNA (PMID 30744511)
- [the compound co-treated with Polychlorinated Biphenyls co-treated with methylmercuric chloride] results in decreased expression of CIDEA mRNA (PMID 30744511)
- [the compound co-treated with Polychlorinated Biphenyls co-treated with methylmercuric chloride co-treated with Dibenzofurans, Polychlorinated co-treated with Polychlorinated Dibenzodioxins] results in increased expression of CPB1 mRNA (PMID 30744511)
- [the compound co-treated with Polychlorinated Biphenyls co-treated with methylmercuric chloride] results in decreased expression of CTNNAL1 mRNA (PMID 30744511)
- [the compound co-treated with Polychlorinated Biphenyls co-treated with methylmercuric chloride co-treated with Dibenzofurans, Polychlorinated co-treated with Polychlorinated Dibenzodioxins] results in increased expression of CTRB1 mRNA (PMID 30744511)
- [the compound co-treated with Polychlorinated Biphenyls co-treated with methylmercuric chloride] results in decreased expression of CYP17A1 mRNA (PMID 30744511)
- [the compound co-treated with Polychlorinated Biphenyls co-treated with methylmercuric chloride co-treated with Dibenzofurans, Polychlorinated co-treated with Polychlorinated Dibenzodioxins] results in increased expression of CYP1A1 mRNA (PMID 30744511)
- [the compound co-treated with Polychlorinated Biphenyls co-treated with methylmercuric chloride] results in increased expression of CYP1A1 mRNA (PMID 30744511)
- [the compound co-treated with Polychlorinated Biphenyls co-treated with methylmercuric chloride] results in increased expression of CYP1A2 mRNA (PMID 30744511)
- [the compound co-treated with Polychlorinated Biphenyls co-treated with methylmercuric chloride] results in increased expression of CYP2A1 mRNA (PMID 30744511)
- [the compound co-treated with Polychlorinated Biphenyls co-treated with methylmercuric chloride co-treated with Dibenzofurans, Polychlorinated co-treated with Polychlorinated Dibenzodioxins] results in increased expression of CYP2A3 mRNA (PMID 30744511)
- [the compound co-treated with Polychlorinated Biphenyls co-treated with methylmercuric chloride] results in increased expression of CYP2A3 mRNA (PMID 30744511)
- [the compound co-treated with Polychlorinated Biphenyls co-treated with methylmercuric chloride co-treated with Dibenzofurans, Polychlorinated co-treated with Polychlorinated Dibenzodioxins] results in increased expression of CYP2B2 mRNA (PMID 30744511)
- [the compound co-treated with Polychlorinated Biphenyls co-treated with methylmercuric chloride] results in increased expression of CYP2B2 mRNA (PMID 30744511)
- [the compound co-treated with Polychlorinated Biphenyls co-treated with methylmercuric chloride co-treated with Dibenzofurans, Polychlorinated co-treated with Polychlorinated Dibenzodioxins] results in increased expression of CYP2C12 mRNA (PMID 30744511)
- [the compound co-treated with Polychlorinated Biphenyls co-treated with methylmercuric chloride] results in increased expression of CYP2C37 mRNA (PMID 30744511)
- [the compound co-treated with Polychlorinated Biphenyls co-treated with methylmercuric chloride] results in increased expression of CYP2C6 mRNA (PMID 30744511)
- [the compound co-treated with Polychlorinated Biphenyls co-treated with methylmercuric chloride co-treated with Dibenzofurans, Polychlorinated co-treated with Polychlorinated Dibenzodioxins] results in increased expression of CYP2C7 mRNA (PMID 30744511)
- [the compound co-treated with Polychlorinated Biphenyls co-treated with methylmercuric chloride] results in increased expression of CYP2C7 mRNA (PMID 30744511)
- [the compound co-treated with Polychlorinated Biphenyls co-treated with methylmercuric chloride] results in increased expression of CYP3A23-3A1 mRNA (PMID 30744511)
- [the compound co-treated with Polychlorinated Biphenyls co-treated with methylmercuric chloride] results in increased expression of CYP4A2 mRNA (PMID 30744511)
- [the compound co-treated with Polychlorinated Biphenyls co-treated with methylmercuric chloride co-treated with Dibenzofurans, Polychlorinated co-treated with Polychlorinated Dibenzodioxins] results in increased expression of DBP mRNA (PMID 30744511)
- [the compound co-treated with Polychlorinated Biphenyls co-treated with methylmercuric chloride] results in increased expression of DCN mRNA (PMID 30744511)
- [the compound co-treated with Polychlorinated Biphenyls co-treated with methylmercuric chloride] results in decreased expression of DEFA10 mRNA (PMID 30744511)
- [the compound co-treated with Polychlorinated Biphenyls co-treated with methylmercuric chloride] results in decreased expression of DUSP26 mRNA (PMID 30744511)
- [the compound co-treated with Polychlorinated Biphenyls co-treated with methylmercuric chloride] results in increased expression of EFEMP1 mRNA (PMID 30744511)
- [the compound co-treated with Polychlorinated Biphenyls co-treated with methylmercuric chloride] results in increased expression of EFNA1 mRNA (PMID 30744511)
- [the compound co-treated with Polychlorinated Biphenyls co-treated with methylmercuric chloride] results in decreased expression of EIF4EBP3 mRNA (PMID 30744511)
- [the compound co-treated with Polychlorinated Biphenyls co-treated with methylmercuric chloride] results in increased expression of ENTPD5 mRNA (PMID 30744511)
- [the compound co-treated with Polychlorinated Biphenyls co-treated with methylmercuric chloride co-treated with Dibenzofurans, Polychlorinated co-treated with Polychlorinated Dibenzodioxins] results in increased expression of EPHX1 mRNA (PMID 30744511)
- [the compound co-treated with Polychlorinated Biphenyls co-treated with methylmercuric chloride] results in increased expression of EPHX1 mRNA (PMID 30744511)
- [the compound co-treated with Polychlorinated Biphenyls co-treated with methylmercuric chloride] results in increased expression of ESM1 mRNA (PMID 30744511)
- [the compound co-treated with Polychlorinated Biphenyls co-treated with methylmercuric chloride] results in decreased expression of F9 mRNA (PMID 30744511)
- [the compound co-treated with Polychlorinated Biphenyls co-treated with methylmercuric chloride] results in increased expression of FABP4 mRNA (PMID 30744511)
- [the compound co-treated with Polychlorinated Biphenyls co-treated with methylmercuric chloride] results in decreased expression of FAM111A mRNA (PMID 30744511)
- [the compound co-treated with Polychlorinated Biphenyls co-treated with methylmercuric chloride] results in increased expression of FGF21 mRNA (PMID 30744511)
- [the compound co-treated with Polychlorinated Biphenyls co-treated with methylmercuric chloride] results in increased expression of FRZB mRNA (PMID 30744511)
- [the compound co-treated with Polychlorinated Biphenyls co-treated with methylmercuric chloride] results in decreased expression of GFRA1 mRNA (PMID 30744511)
- [the compound co-treated with Polychlorinated Biphenyls co-treated with methylmercuric chloride] results in decreased expression of GFRA2 mRNA (PMID 30744511)
- [the compound co-treated with Polychlorinated Biphenyls co-treated with methylmercuric chloride] results in increased expression of GPM6A mRNA (PMID 30744511)
- [the compound co-treated with Polychlorinated Biphenyls co-treated with methylmercuric chloride] results in decreased expression of GPSM1 mRNA (PMID 30744511)
- [the compound co-treated with Polychlorinated Biphenyls co-treated with methylmercuric chloride] results in increased expression of GSTA3 mRNA (PMID 30744511)
- [the compound co-treated with Polychlorinated Biphenyls co-treated with methylmercuric chloride] results in increased expression of GSTA4 mRNA (PMID 30744511)
- [the compound co-treated with Polychlorinated Biphenyls co-treated with methylmercuric chloride] results in increased expression of GSTA5 mRNA (PMID 30744511)
- [the compound co-treated with Polychlorinated Biphenyls co-treated with methylmercuric chloride co-treated with Dibenzofurans, Polychlorinated co-treated with Polychlorinated Dibenzodioxins] results in increased expression of GSTM2 mRNA (PMID 30744511)
- [the compound co-treated with Polychlorinated Biphenyls co-treated with methylmercuric chloride] results in increased expression of GSTM2 mRNA (PMID 30744511)
- [the compound co-treated with Polychlorinated Biphenyls co-treated with methylmercuric chloride co-treated with Dibenzofurans, Polychlorinated co-treated with Polychlorinated Dibenzodioxins] results in increased expression of GSTT3 mRNA (PMID 30744511)
- [the compound co-treated with Polychlorinated Biphenyls co-treated with methylmercuric chloride] results in decreased expression of H1F4 mRNA (PMID 30744511)
- [the compound co-treated with Polychlorinated Biphenyls co-treated with methylmercuric chloride] results in decreased expression of HBA-A3 mRNA (PMID 30744511)
- [the compound co-treated with Polychlorinated Biphenyls co-treated with methylmercuric chloride] results in decreased expression of HSPA1B mRNA (PMID 30744511)
- [the compound co-treated with Polychlorinated Biphenyls co-treated with methylmercuric chloride] results in decreased expression of HSPB1 mRNA (PMID 30744511)
- [the compound co-treated with Polychlorinated Biphenyls co-treated with methylmercuric chloride co-treated with Dibenzofurans, Polychlorinated co-treated with Polychlorinated Dibenzodioxins] results in decreased expression of IGFBP6 mRNA (PMID 30744511)
- [the compound co-treated with Polychlorinated Biphenyls co-treated with methylmercuric chloride] results in increased expression of IGFBP6 mRNA (PMID 30744511)
- [the compound co-treated with Polychlorinated Biphenyls co-treated with methylmercuric chloride] results in decreased expression of INMT mRNA (PMID 30744511)
- [the compound co-treated with Polychlorinated Biphenyls co-treated with methylmercuric chloride co-treated with Dibenzofurans, Polychlorinated co-treated with Polychlorinated Dibenzodioxins] results in increased expression of IRX1 mRNA (PMID 30744511)
- [the compound co-treated with Polychlorinated Biphenyls co-treated with methylmercuric chloride] results in increased expression of ISG20 mRNA (PMID 30744511)
- [the compound co-treated with Polychlorinated Biphenyls co-treated with methylmercuric chloride] results in increased expression of KCNK2 mRNA (PMID 30744511)
- [the compound co-treated with Polychlorinated Biphenyls co-treated with methylmercuric chloride co-treated with Dibenzofurans, Polychlorinated co-treated with Polychlorinated Dibenzodioxins] results in decreased expression of KLKB1 mRNA (PMID 30744511)
- [the compound co-treated with Polychlorinated Biphenyls co-treated with methylmercuric chloride] results in increased expression of LOX mRNA (PMID 30744511)
- [the compound co-treated with Polychlorinated Biphenyls co-treated with methylmercuric chloride] results in increased expression of LRP5 mRNA (PMID 30744511)
- [the compound co-treated with Polychlorinated Biphenyls co-treated with methylmercuric chloride] results in decreased expression of LTC4S mRNA (PMID 30744511)
- [the compound co-treated with Polychlorinated Biphenyls co-treated with methylmercuric chloride co-treated with Dibenzofurans, Polychlorinated co-treated with Polychlorinated Dibenzodioxins] results in increased expression of MAB21L3 mRNA (PMID 30744511)
- [the compound co-treated with Polychlorinated Biphenyls co-treated with methylmercuric chloride] results in increased expression of MAGED2 mRNA (PMID 30744511)
- [the compound co-treated with Polychlorinated Biphenyls co-treated with methylmercuric chloride co-treated with Dibenzofurans, Polychlorinated co-treated with Polychlorinated Dibenzodioxins] results in increased expression of ME1 mRNA (PMID 30744511)
- [the compound co-treated with Polychlorinated Biphenyls co-treated with methylmercuric chloride co-treated with Dibenzofurans, Polychlorinated co-treated with Polychlorinated Dibenzodioxins] results in increased expression of MIF mRNA (PMID 30744511)
- [the compound co-treated with Polychlorinated Biphenyls co-treated with methylmercuric chloride] results in increased expression of MLC1 mRNA (PMID 30744511)
- [the compound co-treated with Polychlorinated Biphenyls co-treated with methylmercuric chloride] results in decreased expression of MMD2 mRNA (PMID 30744511)
- [the compound co-treated with Polychlorinated Biphenyls co-treated with methylmercuric chloride] results in increased expression of MYO7B mRNA (PMID 30744511)
- [the compound co-treated with Polychlorinated Biphenyls co-treated with methylmercuric chloride co-treated with Dibenzofurans, Polychlorinated co-treated with Polychlorinated Dibenzodioxins] results in decreased expression of NAMPT mRNA (PMID 30744511)
- [the compound co-treated with Polychlorinated Biphenyls co-treated with methylmercuric chloride] results in increased expression of NAT8 mRNA (PMID 30744511)
- [the compound co-treated with Polychlorinated Biphenyls co-treated with methylmercuric chloride co-treated with Dibenzofurans, Polychlorinated co-treated with Polychlorinated Dibenzodioxins] results in increased expression of NAT8F4 mRNA (PMID 30744511)
- [the compound co-treated with Polychlorinated Biphenyls co-treated with methylmercuric chloride] results in increased expression of NFATC4 mRNA (PMID 30744511)
- [the compound co-treated with Polychlorinated Biphenyls co-treated with methylmercuric chloride] results in decreased expression of NFIL3 mRNA (PMID 30744511)
- [the compound co-treated with Polychlorinated Biphenyls co-treated with methylmercuric chloride] results in increased expression of NQO1 mRNA (PMID 30744511)
- [the compound co-treated with Polychlorinated Biphenyls co-treated with methylmercuric chloride] results in increased expression of NR0B2 mRNA (PMID 30744511)
- [the compound co-treated with Polychlorinated Biphenyls co-treated with methylmercuric chloride] results in increased expression of NRARP mRNA (PMID 30744511)
- [the compound co-treated with Polychlorinated Biphenyls co-treated with methylmercuric chloride] results in decreased expression of ONECUT1 mRNA (PMID 30744511)
- [the compound co-treated with Polychlorinated Biphenyls co-treated with methylmercuric chloride] results in decreased expression of PARP14 mRNA (PMID 30744511)
- [the compound co-treated with Polychlorinated Biphenyls co-treated with methylmercuric chloride] results in increased expression of PBLD mRNA (PMID 30744511)
- [the compound co-treated with Polychlorinated Biphenyls co-treated with methylmercuric chloride] results in increased expression of PIR mRNA (PMID 30744511)
- [the compound co-treated with Polychlorinated Biphenyls co-treated with methylmercuric chloride co-treated with Dibenzofurans, Polychlorinated co-treated with Polychlorinated Dibenzodioxins] results in increased expression of PRKCDBP mRNA (PMID 30744511)
- [the compound co-treated with Polychlorinated Biphenyls co-treated with methylmercuric chloride] results in increased expression of PRKCDBP mRNA (PMID 30744511)
- [the compound co-treated with Polychlorinated Biphenyls co-treated with methylmercuric chloride] results in decreased expression of PSD mRNA (PMID 30744511)
- [the compound co-treated with Polychlorinated Biphenyls co-treated with methylmercuric chloride] results in decreased expression of RATNP-3B mRNA (PMID 30744511)
- [the compound co-treated with Polychlorinated Biphenyls co-treated with methylmercuric chloride] results in increased expression of RGS4 mRNA (PMID 30744511)
- [the compound co-treated with Polychlorinated Biphenyls co-treated with methylmercuric chloride] results in increased expression of RT1-BB mRNA (PMID 30744511)
- [the compound co-treated with Polychlorinated Biphenyls co-treated with methylmercuric chloride] results in increased expression of SDR16C6 mRNA (PMID 30744511)
- [the compound co-treated with Polychlorinated Biphenyls co-treated with methylmercuric chloride] results in increased expression of SELENBP1 mRNA (PMID 30744511)
- [the compound co-treated with Polychlorinated Biphenyls co-treated with methylmercuric chloride] results in decreased expression of SERPINB7 mRNA (PMID 30744511)
- [the compound co-treated with Polychlorinated Biphenyls co-treated with methylmercuric chloride] results in decreased expression of SLC16A11 mRNA (PMID 30744511)
- [the compound co-treated with Polychlorinated Biphenyls co-treated with methylmercuric chloride] results in decreased expression of SLC34A2 mRNA (PMID 30744511)
- [the compound co-treated with Polychlorinated Biphenyls co-treated with methylmercuric chloride co-treated with Dibenzofurans, Polychlorinated co-treated with Polychlorinated Dibenzodioxins] results in increased expression of SLC35C2 mRNA (PMID 30744511)
- [the compound co-treated with Polychlorinated Biphenyls co-treated with methylmercuric chloride] results in increased expression of SLC35C2 mRNA (PMID 30744511)
- [the compound co-treated with Polychlorinated Biphenyls co-treated with methylmercuric chloride co-treated with Dibenzofurans, Polychlorinated co-treated with Polychlorinated Dibenzodioxins] results in increased expression of SULT1B1 mRNA (PMID 30744511)
- [the compound co-treated with Polychlorinated Biphenyls co-treated with methylmercuric chloride] results in increased expression of SULT1B1 mRNA (PMID 30744511)
- [the compound co-treated with Polychlorinated Biphenyls co-treated with methylmercuric chloride] results in increased expression of TAP2 mRNA (PMID 30744511)
- [the compound co-treated with Polychlorinated Biphenyls co-treated with methylmercuric chloride] results in decreased expression of THUMPD1 mRNA (PMID 30744511)
- [the compound co-treated with Polychlorinated Biphenyls co-treated with methylmercuric chloride] results in increased expression of TPD52L1 mRNA (PMID 30744511)
- [the compound co-treated with Cadmium Chloride co-treated with lead chloride] results in increased expression of TSHB protein (PMID 12011480)
- [the compound co-treated with Polychlorinated Biphenyls co-treated with methylmercuric chloride co-treated with Dibenzofurans, Polychlorinated co-treated with Polychlorinated Dibenzodioxins] results in increased expression of TSKU mRNA (PMID 30744511)
- [the compound co-treated with Polychlorinated Biphenyls co-treated with methylmercuric chloride] results in increased expression of TSKU mRNA (PMID 30744511)
- [the compound co-treated with Polychlorinated Biphenyls co-treated with methylmercuric chloride co-treated with Dibenzofurans, Polychlorinated co-treated with Polychlorinated Dibenzodioxins] results in increased expression of UBD mRNA (PMID 30744511)
- [the compound co-treated with Polychlorinated Biphenyls co-treated with methylmercuric chloride] results in increased expression of UBD mRNA (PMID 30744511)
- [the compound co-treated with Polychlorinated Biphenyls co-treated with methylmercuric chloride] results in increased expression of UGT1A6 mRNA (PMID 30744511)
- [the compound co-treated with Polychlorinated Biphenyls co-treated with methylmercuric chloride] results in increased expression of UGT2A3 mRNA (PMID 30744511)
- [the compound co-treated with Polychlorinated Biphenyls co-treated with methylmercuric chloride] results in increased expression of UGT2B1 mRNA (PMID 30744511)
- [the compound co-treated with Polychlorinated Biphenyls co-treated with methylmercuric chloride] results in increased expression of UGT2B37 mRNA (PMID 30744511)
- [the compound co-treated with Polychlorinated Biphenyls co-treated with methylmercuric chloride] results in increased expression of USP9X mRNA (PMID 30744511)
- [the compound co-treated with Polychlorinated Biphenyls co-treated with methylmercuric chloride] results in decreased expression of VOM2R34 mRNA (PMID 30744511)
- [the compound co-treated with Polychlorinated Biphenyls co-treated with methylmercuric chloride] results in increased expression of VXN mRNA (PMID 30744511)

Effects on cell and tissue processes:
- [Sodium Fluoride affects metabolic process] which results in decreased abundance of the compound, in Serum (PMID 34089294)

Compound: Hydrocarbons, Chlorinated (MeSH D006843)
